Target: GPR108
Organism: Homo sapiens
Identifier: Q9NPR9
Protein name: Protein GPR108

Regulation collected from pathway and interaction resources:
AR (Androgen receptor) regulates transcription of GPR108 [HTRIdb; PMID 20610535]

Intercellular roles and location: cell surface, extracellular, intracellular, plasma membrane transmembrane, receptor, transmembrane